MNXR162662: Transport of SerTrpHis, Extracellular

Reaction: PMF [side 1] + Seryl-Tryptophanyl-Histidine [side 1] = PMF [side 2] + Seryl-Tryptophanyl-Histidine [side 2]
Mass and charge balanced. Transport between compartments.
Compounds:
- PMF (MNXM01; mnx:PMF), H, charge 1, SMILES [H+]
- Seryl-Tryptophanyl-Histidine (MNXM744883; biggM:sertrphis), C20H24N6O5, charge 0, SMILES N[C@H](CO)C(=O)N[C@@H](CC1=CNC2=C1C=CC=C2)C(=O)N[C@H](CC1=CNC=N1)C(=O)O

The same reaction in each source database:
- BiGG SERTRPHISt (Transport of SerTrpHis, Extracellular): H+ [cytosol] + Seryl-Tryptophanyl-Histidine [cytosol] = H+ [extracellular] + Seryl-Tryptophanyl-Histidine [extracellular]
- VMH SERTRPHISt: h [extracellular] + Seryl-Tryptophanyl-Histidine [extracellular] => h [cytosol] + Seryl-Tryptophanyl-Histidine [cytosol]
